Milrinone
Cavia, Comparative Toxicogenomics Database, MeSH D020105

Milrinone results in decreased activity of protein:
- PDE3A (PMID 7687727)
